A KEGG ortholog group

Diseases:
  Corpus callosum agenesis with facial anomalies and cerebellar ataxia (H02396)

Functional classification:
  KEGG Orthology (KO) > Brite Hierarchies > Protein families: signaling and cellular processes > Domain-containing proteins not elsewhere classified
  Domain-containing proteins not elsewhere classified > Other domain-containing proteins > FERM domain-containing proteins

This ortholog is FERM domain-containing protein 4.
KEGG ortholog K23970
Symbol: FRMD4

Genes in model organisms:
  Homo sapiens (human): FRMD4B, FRMD4A
  Mus musculus (house mouse): Frmd4a, Frmd4b
  Caenorhabditis elegans (nematode): F07C6.4
  Rattus norvegicus (rat): Frmd4b, Frmd4a
  Danio rerio (zebrafish): frmd4bb, frmd4ba, frmd4a

References:
  Yan X et al. FRMD4A-cytohesin signaling modulates the cellular release of tau. J Cell Sci 129:2003-15 (2016) doi:10.1242/jcs.180745
  Cappola TP et al. Common variants in HSPB7 and FRMD4B associated with advanced heart failure. Circ Cardiovasc Genet 3:147-54 (2010) doi:10.1161/CIRCGENETICS.109.898395
